One subsystem of  (BioModels MODEL2408040003), a genome-scale metabolic model of an unnamed organism: 16 reactions and 10 genes.

1. glucose 6-phosphate dehydrogenase, EC 1.1.1.49
   NADP+ + beta D glucose 6 phosphate => H + Nicotinamide adenine dinucleotide phosphate reduced + 6 phospho D glucono 1 5 lactone  (cytosol)
   Genes: LdBPK_340080

2. 6-phosphogluconolactonase, EC 3.1.1.31
   H2O + 6 phospho D glucono 1 5 lactone => H + 6 Phospho D gluconate  (cytosol)
   Genes: LdBPK_262730

3. phosphogluconate dehydrogenase, EC 1.1.1.44
   NADP+ + 6 Phospho D gluconate => Nicotinamide adenine dinucleotide phosphate reduced + CO2 + D Ribulose 5 phosphate  (cytosol)
   Genes: LdBPK_353390

4. ribulose 5-phosphate 3-epimerase, EC 5.1.3.1
   D Ribulose 5 phosphate <=> D Xylulose 5 phosphate  (cytosol)
   Genes: LdBPK_331660

5. transketolase, EC 2.2.1.1
   D Xylulose 5 phosphate + alpha D Ribose 5 phosphate <=> Glyceraldehyde 3 phosphate + Sedoheptulose 7 phosphate  (cytosol)
   Genes: LdBPK_242150

6. Deoxyribose-phosphate aldolase, EC 4.1.2.4
   2 Deoxy D ribose 5 phosphate <=> Acetaldehyde + Glyceraldehyde 3 phosphate  (cytosol)
   Genes: LdBPK_061110

7. transaldolase, EC 2.2.1.2
   Glyceraldehyde 3 phosphate + Sedoheptulose 7 phosphate <=> D Fructose 6 phosphate + D Erythrose 4 phosphate  (cytosol)
   Genes: LdBPK_160760

8. transketolase, EC 2.2.1.1
   D Xylulose 5 phosphate + D Erythrose 4 phosphate <=> D Fructose 6 phosphate + Glyceraldehyde 3 phosphate  (cytosol)
   Genes: LdBPK_242150

9. glucose 6-phosphate dehydrogenase, glycosomal, EC 1.1.1.49
   NADP+ + beta D glucose 6 phosphate => H + Nicotinamide adenine dinucleotide phosphate reduced + 6 phospho D glucono 1 5 lactone  (glycosome)
   Genes: LdBPK_340080

10. 6-phosphogluconolactonase; glycosomal, EC 3.1.1.31
   H2O + 6 phospho D glucono 1 5 lactone => H + 6 Phospho D gluconate  (glycosome)
   Genes: LdBPK_262730

11. Deoxyribokinase, EC 2.7.1.15
   ATP + Deoxyribose => ADP + H + 2 Deoxy D ribose 5 phosphate  (cytosol)
   Genes: LdBPK_270430

12. phosphopentomutase deoxyribose, EC 5.4.2.7
   2 Deoxy D ribose 1 phosphate <=> 2 Deoxy D ribose 5 phosphate  (cytosol)

13. ribose-5-phosphate isomerase B, EC 5.3.1.6
   alpha D Ribose 5 phosphate <=> D Ribulose 5 phosphate  (glycosome)
   Genes: LdBPK_282100

14. ribulose 5-phosphate 3-epimerase, EC 5.1.3.1
   D Ribulose 5 phosphate <=> D Xylulose 5 phosphate  (glycosome)
   Genes: LdBPK_353730

15. transketolase; glycosomal, EC 2.2.1.1
   D Xylulose 5 phosphate + alpha D Ribose 5 phosphate <=> Glyceraldehyde 3 phosphate + Sedoheptulose 7 phosphate  (glycosome)
   Genes: LdBPK_242150

16. transketolase; glycosomal, EC 2.2.1.1
   D Xylulose 5 phosphate + D Erythrose 4 phosphate <=> D Fructose 6 phosphate + Glyceraldehyde 3 phosphate  (glycosome)
   Genes: LdBPK_242150

Genes: LdBPK_340080, LdBPK_353390, LdBPK_262730, LdBPK_270430, LdBPK_061110, LdBPK_331660, LdBPK_353730, LdBPK_282100, LdBPK_160760, LdBPK_242150

Subsystem: *Pentose Phosphate Pathway